Pathway figure: Intracellular signaling pathway of E
Paper: Effective Exploration Behavior for Chemical-Sensing Robots. Kevin Nickels, et al. Biomimetics (Basel). 2019 Dec;4(4):69. PMC6963878, AF1

Caption: The intracellular signaling pathway of E. coli for chemotaxis. As the chemical molecules (represented as triangular shapes) or chemoattractants bind to the the methyl-accepting chemotaxis proteins (MCP) on the bacterial cell membrane, they activate chemical signaling among Che regulator proteins. P represents phosphoryl group, transferred among signaling components. +CH and −CH represent the methylation and demethylation, respectively, of membrane-bound chemoattractant receptor clusters. Running behavior for bacteria occurs when flagella rotate in a concerted counter-clockwise (CCW) direction; otherwise, the flagellar motor switches to clockwise (CW) rotation, resulting in tumbling behavior.
